nicotine biosynthesis

Source: MetaCyc pathway diagram

Identifier: PWY-5316

Processes:
1. O2 + asp => 2-iminosuccinate + H+ + hydrogen peroxide
   catalysed by: L-aspartate oxidase [chloroplast]; L-aspartate oxidase (inhibited by NAD+); NadB (needs or is activated by FAD) (inhibited by meso-tartrate, cibacron blue 3GA, NAD+, 2-iminosuccinate)
2. 2-iminosuccinate + DHAP => 2 H2O + quinolinate + phosphate
   catalysed by: quinolinate synthase [chloroplast]; NadA (needs or is activated by a [4Fe-4S] iron-sulfur cluster) (inhibited by O2)
3. PRPP + quinolinate + 2 H+ => diphosphate + NaMN + CO2
   catalysed by: quinolinate phosphoribosyltransferase (decarboxylating) [chloroplast]; quinolinate phosphoribosyltransferase (decarboxylating); quinolinate phosphoribosyl transferase (decarboxylating); nicotinate-nucleotide pyrophosphorylase [carboxylating]; quinolinate phosphoribosyltransferase (decarboxylating) (needs or is activated by Mg2+) (inhibited by picolinate)
4. H2O + NaMN => nicotinate + H+ + D-ribofuranose 5-phosphate
   catalysed by: NaMN nucleosidase
5. H+ + nicotinate + NADPH => 3,6-dihydronicotinate + NADP+
6. 3,6-dihydronicotinate + 2 H+ => 1,2-dihydropyrimidine + CO2
7. 1,2-dihydropyrimidine + N-methyl-Δ1-pyrrolinium cation => H+ + 3,6-dihydronicotine
8. NADP+ + 3,6-dihydronicotine => (S)-nicotine + H+ + NADPH
9. H+ + (S)-nicotine + 2 O2 + 2 NADPH => formate + 2 NADP+ + 2 H2O + nornicotine
   catalysed by: nicotine demethylase
